Reaction: (R)-glycerate + ATP = H(+) + (2R)-2-phosphoglycerate + ADP
Mass and charge balanced.
Compounds:
- (R)-glycerate (MNXM1136254; chebi:16659), C3H5O4, charge -1, SMILES O=C([O-])[C@H](O)CO
- ATP (MNXM3; chebi:30616), C10H12N5O13P3, charge -4, SMILES NC1=NC=NC2=C1N=CN2[C@@H]1O[C@H](COP(=O)([O-])OP(=O)([O-])OP(=O)([O-])[O-])[C@@H](O)[C@H]1O
- H(+) (MNXM1; mnx:PROTON), H, charge 1, SMILES [H+]
- (2R)-2-phosphoglycerate (MNXM275; chebi:58289), C3H4O7P, charge -3, SMILES O=C([O-])[C@@H](CO)OP(=O)([O-])[O-]
- ADP (MNXM40333; chebi:456216), C10H12N5O10P2, charge -3, SMILES NC1=NC=NC2=C1N=CN2[C@@H]1O[C@H](COP(=O)([O-])OP(=O)([O-])[O-])[C@@H](O)[C@H]1O

The same reaction in each source database:
- BiGG: D-Glycerate 2-phosphate + ADP C10H12N5O10P2 + H+ = ATP C10H12N5O13P3 + (R)-Glycerate
- KEGG: D-Glycerate + ATP <=> 2-Phospho-D-glycerate + ADP
- MetaCyc: D-glycerate + ATP => H+ + 2-phospho-D-glycerate + ADP
- Rhea: (R)-glycerate + ATP = (2R)-2-phosphoglycerate + ADP + H(+)
- SABIO-RK: ATP + D-Glycerate = 2-Phospho-D-glycerate + ADP
- ModelSEED: ATP + Glycerate = ADP + H+ + 2-Phospho-D-glycerate
- VMH: ATP + D-glycerate => h + ADP + D-Glycerate 2-phosphate

Names: Glycerate kinase; ATP:(R)-glycerate 2-phosphotransferase; D-glycerate-2-kinase; R08572; glycerate 2-kinase; glycerate kinase; glycerate kinase (2-phosphoglycerate forming); GKI-RXN.d; glycerate 3-kinase
EC numbers: 2.7.1; 2.7.1.-; 2.7.1.165 (glycerate 2-kinase); 2.7.1.31 (glycerate 3-kinase)
Source identifiers: BiGG GLYCK2, KEGG R08572, MetaCyc GKI-RXN, Rhea 27377, SABIO-RK 11393, ModelSEED rxn08647, ModelSEED rxn27876, VMH GLYCK2
MetaNetX MNXR100329
